Possible Homo sapiens genes, matched automatically to the figure's text: RBX1, CUL3, KEAP1, GCLM, NQO1

Caption: Under normal homeostatic conditions, Keap1 homodimerizes through the N-terminal BTB domain and binds to the cullin-based (Cul3) E3 ligase, forming Keap1-Cul3-RBX1 (Ring box protein-1) E3 ligase complex, leading to Nrf2 ubiquitination and degradation. Under stress (electrophiles or ROS or endoplasmic reticulum (ER) stress) conditions, Nrf2 is released from Keap1-Cul3-RBX1 complex and translocates into the nucleus wherein it heterodimerizes with small Maf proteins (sMaf) and binds to the antioxidant response elements (AREs), leading to the transcription of ARE-driven genes.
Paper: An Overview of Nrf2 Signaling Pathway and Its Role in Inflammation. Sarmistha Saha, et al. Molecules. 2020 Nov;25(22):5474. PMC7700122, F2
Pathway figure: Under normal homeostatic conditions, Keap1 homodimerizes through the N-terminal BTB domain and binds to the cullin-based (Cul3) E3 ligase, forming Keap1-Cul3-RBX1 (Ring box protein-1) E3 ligase complex, leading to Nrf2 ubiquitination and degradation
